Model for the impact of deubiquitylation on TGFB responsiveness
New insights into extracellular and post-translational regulation of TGF-β family signalling pathways. Osamu Shimmi, et al. J Biochem. 2013 Jul;154(1):11-19. PMC3693483, F4

Model for the impact of deubiquitylation on TGF-β responsiveness. Schematic of events within a cell stimulated by a TGF-β ligand activating the canonical Type I receptor kinase (RI) pathway. RI activation leads to phosphorylation of R-Smad (blue) directly on its C-Terminus (purple P). A blue arrow indicates the direction of phosphate transfer from RI to R-Smad. C-terminal phosphorylated R-Smad moves into the nucleus (rightmost black arrow). Cells normally contain pools of monoubiquitylated Co-Smads (pink with green ubiquitin) and one or more deubiquitylases (in this example USP9X in dark green). A subset of Co-Smads are deubiquitylated by USP9X (red arrow) allowing them to move into the nucleus (leftmost black arrow). In the nucleus the deubiquitylated Co-Smad and the phosphorylated R-Smad form an activated complex (middle arrows) that drives TGF-β responses. The magnitude of the response is dictated by the relative frequency of R-Smad phosphorylation and Co-Smad deubiquitylation—as seen in Drosophila embryonic dorsal ectoderm cells ().

Possible Homo sapiens genes, matched automatically to the figure's text: TGFB2, TGFB1, TGFB3
